NEURL1: pathway-derived functional interactions
Reactome functional interaction network. Organism: Homo sapiens.

NEURL1 acts on [activation] JAG1.